BIRC6: pathway-derived functional interactions
Reactome functional interaction network. Organism: Homo sapiens.

BIRC6 is acted on by [expression control] EP300, HDAC2, TCF7L2.